hexadecanoyl-CoA + acetyl-CoA = 3-oxooctadecanoyl-CoA + CoA
Rhea reaction RHEA:35279

Left side:
- hexadecanoyl-CoA [palmitoyl-CoA(4−)]: CHEBI:57379; formula C37H62N7O17P3S, charge -4; SMILES CCCCCCCCCCCCCCCC(=O)SCCNC(=O)CCNC(=O)[C@H](O)C(C)(C)COP(=O)([O-])OP(=O)([O-])OC[C@H]1O[C@@H](n2cnc3c(N)ncnc32)[C@H](O)[C@@H]1OP(=O)([O-])[O-]
- acetyl-CoA [acetyl-CoA(4−)]: CHEBI:57288; formula C23H34N7O17P3S, charge -4; SMILES CC(=O)SCCNC(=O)CCNC(=O)[C@H](O)C(C)(C)COP(=O)([O-])OP(=O)([O-])OC[C@H]1O[C@@H](n2cnc3c(N)ncnc32)[C@H](O)[C@@H]1OP(=O)([O-])[O-]
Right side:
- 3-oxooctadecanoyl-CoA [3-oxooctadecanoyl-CoA(4−)]: CHEBI:71407; formula C39H64N7O18P3S, charge -4; SMILES CCCCCCCCCCCCCCCC(=O)CC(=O)SCCNC(=O)CCNC(=O)[C@H](O)C(C)(C)COP(=O)([O-])OP(=O)([O-])OC[C@H]1O[C@@H](n2cnc3c(N)ncnc32)[C@H](O)[C@@H]1OP(=O)([O-])[O-]
- CoA [coenzyme A(4−)]: CHEBI:57287; formula C21H32N7O16P3S, charge -4; SMILES CC(C)(COP(=O)([O-])OP(=O)([O-])OC[C@H]1O[C@@H](n2cnc3c(N)ncnc32)[C@H](O)[C@@H]1OP(=O)([O-])[O-])[C@@H](O)C(=O)NCCC(=O)NCCS
Reaction SMILES (left to right): CCCCCCCCCCCCCCCC(=O)SCCNC(=O)CCNC(=O)[C@H](O)C(C)(C)COP(=O)([O-])OP(=O)([O-])OC[C@H]1O[C@@H](N2C=NC3=C2N=CN=C3N)[C@H](O)[C@@H]1OP(=O)([O-])[O-].CC(=O)SCCNC(=O)CCNC(=O)[C@H](O)C(C)(C)COP(=O)([O-])OP(=O)([O-])OC[C@H]1O[C@@H](N2C=NC3=C2N=CN=C3N)[C@H](O)[C@@H]1OP(=O)([O-])[O-]>>CCCCCCCCCCCCCCCC(=O)CC(=O)SCCNC(=O)CCNC(=O)[C@H](O)C(C)(C)COP(=O)([O-])OP(=O)([O-])OC[C@H]1O[C@@H](N2C=NC3=C2N=CN=C3N)[C@H](O)[C@@H]1OP(=O)([O-])[O-].CC(C)(COP(=O)([O-])OP(=O)([O-])OC[C@H]1O[C@@H](N2C=NC3=C2N=CN=C3N)[C@H](O)[C@@H]1OP(=O)([O-])[O-])[C@@H](O)C(=O)NCCC(=O)NCCS
Status: approved, chemically balanced.
Gene Ontology function: GO:0003988 acetyl-CoA C-acyltransferase activity
Specific form of: a long-chain fatty acyl-CoA + acetyl-CoA = a long-chain 3-oxo-fatty acyl-CoA + CoA (RHEA:78899)

Enzymes curated in Swiss-Prot (17 proteins, 8 organisms):
- Rattus norvegicus (Rat): Acaa1b, 3-ketoacyl-CoA thiolase B, peroxisomal (P07871; physiological direction right-to-left; curator inference; PMID:2882519); Scp2, Sterol carrier protein 2 (P11915; physiological direction right-to-left; experimental; PMID:8063752, PMID:9245689); Acaa1a, 3-ketoacyl-CoA thiolase A, peroxisomal (P21775; physiological direction right-to-left; curator inference; PMID:9325339); Hadhb, Trifunctional enzyme subunit beta, mitochondrial (Q60587; physiological direction right-to-left; by similarity)
- Bos taurus (Bovine): HADHB, Trifunctional enzyme subunit beta, mitochondrial (O46629; physiological direction right-to-left; by similarity); SCP2, Sterol carrier protein 2 (P07857; physiological direction right-to-left; by similarity)
- Gallus gallus (Chicken): SCP2, Sterol carrier protein 2 (Q07598; physiological direction right-to-left; by similarity)
- Homo sapiens (Human): ACAA1, 3-ketoacyl-CoA thiolase, peroxisomal (P09110; physiological direction right-to-left; curator inference; PMID:2882519); SCP2, Sterol carrier protein 2 (P22307; physiological direction right-to-left; by similarity); HADHB, Trifunctional enzyme subunit beta, mitochondrial (P55084; physiological direction right-to-left; curator inference; PMID:1550553)
- Macaca fascicularis (Crab-eating macaque) (Cynomolgus monkey): HADHB, Trifunctional enzyme subunit beta, mitochondrial (Q8HXX4; physiological direction right-to-left; by similarity)
- Mus musculus (Mouse): Scp2, Sterol carrier protein 2 (P32020; physiological direction right-to-left; by similarity); Acaa1b, 3-ketoacyl-CoA thiolase B, peroxisomal (Q8VCH0; physiological direction right-to-left; by similarity); Acaa1a, 3-ketoacyl-CoA thiolase A, peroxisomal (Q921H8; physiological direction right-to-left; by similarity); Hadhb, Trifunctional enzyme subunit beta, mitochondrial (Q99JY0; physiological direction right-to-left; by similarity)
- Oryctolagus cuniculus (Rabbit): SCP2, Sterol carrier protein 2 (O62742; physiological direction right-to-left; by similarity)
- Pan troglodytes (Chimpanzee): HADHB, Trifunctional enzyme subunit beta, mitochondrial (Q5R1W7; physiological direction right-to-left; by similarity)

Literature: PMID:12535077, PMID:8063752
